AKT(PKB)-mTOR signaling ( Insulin receptor signaling (Mammal) )
Source: INOH, through Pathway Commons. Organism: Homo sapiens.
Genes (14): EIF4A1, EIF4A2, EIF4E, EIF4EBP1, EIF4G1, EIF4G3, PIK3CA, PIK3CB, PIK3CD, PTEN, RHEB, RPS6, RPS6KB1, TSC2
Small molecules (4): 1-phosphatidyl-1D-myo-inositol 3,4,5-trisphosphate; 1-phosphatidyl-1D-myo-inositol 4,5-bisphosphate; GDP; GTP
The pairs below are inferred automatically from reactions and complexes. Any citations are for those, not for the pair itself. Where INOH names a whole class, such as kinases, every member is listed, tested or not.

Relations between its molecules:
- RPS6KB1 changes the state of RPS6 [PMID 9528986, 10092671, 10373522, 10748124, 10912999, 11513750 and 250 more].
- RPS6KB1 controls phosphorylation of RPS6 [PMID 9528986, 10092671, 10373522, 10748124, 10912999, 11513750 and 250 more].
- GTP is consumed under control of RHEB, TSC2 [PMID 17097148, 17604717, 19143635, 19176517].
- 1-phosphatidyl-1D-myo-inositol 4,5-bisphosphate is consumed under control of PIK3CA [PMID 2174051, 7624799, 7713498, 8246984, 9113989, 10508235 and 13 more]; PIK3CB [PMID 2174051, 7624799, 7713498, 8246984, 9113989, 10508235 and 14 more]; PIK3CD [PMID 2174051, 7624799, 7713498, 8246984, 9113989, 10508235 and 12 more]; PTEN [PMID 15653324, 17097148, 17373657, 17988211, 18651095].
- GTP is used to produce GDP [PMID 8774883, 11604548, 15780592, 17097148, 17604717, 18466115 and 2 more].
- 1-phosphatidyl-1D-myo-inositol 4,5-bisphosphate is used to produce 1-phosphatidyl-1D-myo-inositol 3,4,5-trisphosphate [PMID 10508235, 11406365, 12461567, 13678960, 15653324, 15734146 and 11 more].
- PIK3CA controls production of 1-phosphatidyl-1D-myo-inositol 3,4,5-trisphosphate [PMID 10508235, 10551845, 11406365, 12461567, 13678960, 15653324 and 7 more].
- PIK3CB controls production of 1-phosphatidyl-1D-myo-inositol 3,4,5-trisphosphate [PMID 8246984, 10508235, 10551845, 11406365, 11752399, 11916960 and 9 more].
- PIK3CD controls production of 1-phosphatidyl-1D-myo-inositol 3,4,5-trisphosphate [PMID 9113989, 10508235, 11406365, 12461567, 13678960, 15653324 and 6 more].
- PTEN controls production of 1-phosphatidyl-1D-myo-inositol 3,4,5-trisphosphate [PMID 10551845, 15653324, 17097148, 17373657, 17988211, 18651095].
- Each of RHEB, TSC2 controls production of GDP [PMID 17097148, 17604717, 19143635, 19176517].
- Found in complexes with one another: EIF4A1, EIF4E, EIF4G1 [PMID 9878069, 14681455, 17097148, 18443631, 18651095, 19239892 and 1 more].
- Found in complexes with one another: EIF4A2, EIF4E, EIF4G3 [PMID 14681455, 17097148, 18443631, 18651095, 19239892, 29169064].
- Found in complexes with one another: EIF4E, EIF4EBP1 [PMID 17097148].
- Found in complexes with one another: EIF4A1, EIF4G3 [PMID 14681455, 17097148, 18443631, 18651095, 19239892, 29169064].
- Found in complexes with one another: EIF4A2, EIF4G1 [PMID 14681455, 17097148, 18443631, 18651095, 19239892, 29169064].